Curated chemical-gene interactions, Comparative Toxicogenomics Database
Organism: Danio rerio

The compound results in decreased expression of mRNA:
- ccn2a, cyp11a1.1, dhcr7, lcat, lss, nampt2, pmvk, rb1, sts (PMID 30530669)
- dnmt3aa, dnmt3ba, dnmt3bb.1, dnmt3bb.2, mir740, nr3c1 (PMID 30789953)
- slc5a5, tg, thraa, thrb, tshba, ttr (PMID 39875209)
- cyp19a1a, fshr, lhcgr (PMID 19493577)
- crhr1, nr3c2 (PMID 31476325)
- htr1aa, slc6a4b (PMID 17761399)
- npy (PMID 24978347)

The compound results in increased expression of mRNA:
- dre-mir-103, dre-mir-143-1, mir181a-1, mir25, dre-mir-26a-1, mir30d, mir92a-1, pomcb, xpo5 (PMID 30789953)
- cyp17a1, cyp21a2, hsd11b2, hsd3b2, mc2r, mrap2a, mrap2b, nr5a1a (PMID 31476325)
- crhb, dio2, trh, ugt1ab (PMID 39875209)
- cyp11a1.1, star (PMID 30530669)
- slc6a4a (PMID 24978347)

The compound affects the expression of mRNA:
- ago2, dicer1, drosha (PMID 30789953)
- nampt2 (PMID 30530669)

The compound results in increased activity of protein:
- cat, gpx1a, sod1 (PMID 35304135)

The compound results in decreased activity of protein:
- ache (PMID 35304135)

The compound results in decreased expression of protein:
- tshba (PMID 39875209)

Effects on cell and tissue processes:
- the compound results in decreased adult locomotory behavior, in Body Regions (PMID 30530669)
- the compound results in decreased chemosensory behavior (PMID 29499247)
- the compound affects cortisol biosynthetic process, in Body Regions (PMID 30789953, 31305910, 31607853)
- the compound inhibits the reaction [POMC protein results in increased cortisol biosynthetic process], in Body Regions (PMID 30530669)
- the compound results in decreased cortisol biosynthetic process, in Embryo, Nonmammalian (PMID 31476325)
- the compound results in decreased cortisol biosynthetic process, in Body Regions (PMID 30530669)
- Venlafaxine Hydrochloride affects the reaction [the compound affects cortisol biosynthetic process], in Body Regions (PMID 31305910)
- the compound affects exploration behavior (PMID 31607853)
- the compound results in decreased exploration behavior, in Body Regions (PMID 30530669)
- [the compound results in increased negative regulation of appetite] which results in decreased larval feeding behavior (PMID 24978347)
- the compound results in increased membrane lipid catabolic process, in Brain (PMID 35304135)
- the compound affects oviposition, in Body Regions (PMID 31305910)
- Venlafaxine Hydrochloride affects the reaction [the compound affects oviposition], in Body Regions (PMID 31305910)
- the compound results in decreased positive regulation of locomotion involved in locomotory behavior (PMID 29499247)
- the compound results in increased positive regulation of protein oxidation, in Brain (PMID 35304135)
- the compound affects thyroid hormone metabolic process, in Embryo, Nonmammalian (PMID 39875209)
- [the compound affects thyroid hormone metabolic process] which results in decreased abundance of Thyroxine, in Embryo, Nonmammalian (PMID 39875209)
- [the compound affects thyroid hormone metabolic process] which results in decreased abundance of Triiodothyronine, in Embryo, Nonmammalian (PMID 39875209)

Compound: Fluoxetine (MeSH D005473)
